Pathway figure: MYD88, NFKB1, and IL6 transcripts overexpression are associated with poor outcomes and short survival in neonatal sepsis
Paper: MYD88, NFKB1, and IL6 transcripts overexpression are associated with poor outcomes and short survival in neonatal sepsis. Nouran B. AbdAllah, et al. Sci Rep. 2021;11:13374. PMC8238937, F1
Candidate Homo sapiens genes, from OCR of the figure and alias matching: TLR1, TLR2, TLR6, MYD88, TLR5, IRAK1, IRAK4, TLR9, TNF, IL6, CXCL8, CCL2, CD86, CD80, TLR4, TLR7, TLR3, STAT1

Caption: Toll-like receptor (TLR) signaling pathway. On exposure to pathogens secreting pathogen-associated molecular patterns (PAMPs), their recognition is initiated via pattern recognition receptors, including several Toll-like receptors (TLRs). For example, lipopolysaccharides on gram-negative bacteria activate TLR4, lipoteichoic acid of gram-positive bacteria activates TLR2, while TLR3 recognizes viral PAMPs, generating innate immune responses via the MyD88-dependent pathway that leads to the production of pro-inflammatory cytokines with activation of nuclear factor kappa B (NFKB) and the downstream gene targets,. The MyD88-independent pathway associated with the induction of type I interferon (IFN) and IFN-inducible genes [Datasource: KEGG pathway, hsa04620 and created by Biorender.com].
